Organism: Salmonella agona (strain SL483)

Sub-pathway: D-glycero-alpha-D-manno-heptose 7-phosphate and D-glycero-beta-D-manno-heptose 7-phosphate from sedoheptulose 7-phosphate
Step 1 of 1: Phosphoheptose isomerase, gene gmhA (SeAg_B0344), UniProt B5EWJ3, EC 5.3.1.28
  2 D-sedoheptulose 7-phosphate = D-glycero-alpha-D-manno-heptose 7-phosphate + D-glycero-beta-D-manno-heptose 7-phosphate [RHEA:27489]
  Cofactors: Zn(2+)
  Location: Cytoplasm
  Evidence for the pathway: by sequence model

Pathway: D-glycero-D-manno-heptose 7-phosphate biosynthesis (carbohydrate biosynthesis) in Salmonella agona (strain SL483).
